Organism: Homo sapiens

Complexes listed under this subunit:
[this subunit] x2 [PDB; PDB:7pwa, PDB:7pwp, PDB:9feg, PDB:7px6, PDB:7otf, PDB:7f41, PDB:7f43, PDB:7oqq]

Subunit: PARP15